Reaction: Glycocholate <-> Glycocholate (SABIO-RK)

Bos taurus: enzyme. Source: Demonstration of bile acid transport across the mammalian peroxisomal membrane (PMID 17416343).
  - Glycocholate => Glycocholate; tissue kidney; inhibited by Taurocholate; pH 8, 35 °C; Km(Glycocholate) 0.0065 M, IC50(Taurocholate) 0.0037 M